MNXR156109: 3 hydroxyacyl CoA dehydratase 3 hydroxy 7Z 10Z hexadec dienyl CoA

Reaction: 3-hydroxy-(7Z,10Z)-hexadecadienoyl-CoA = Trans cis cis hexadeca 2 7 10 trienoyl CoA + H2O
Not balanced or not checked.
Compounds:
- 3-hydroxy-(7Z,10Z)-hexadecadienoyl-CoA (MNXM1091795; biggM:3hhd710coa)
- Trans cis cis hexadeca 2 7 10 trienoyl CoA (MNXM1093124; biggM:hd710_2_coa)
- H2O (WATER; mnx:WATER), H2O, charge 0, SMILES [H]O[H]

The same reaction in each source database:
- BiGG ECOAH35 (3 hydroxyacyl CoA dehydratase 3 hydroxy 7Z 10Z hexadec dienyl CoA): H2O H2O + Trans cis cis hexadeca 2 7 10 trienoyl CoA = 3-hydroxy-(7Z,10Z)-hexadecadienoyl-CoA
